OTU2 (SGD:S000001005)
Organism: Saccharomyces cerevisiae S288C
Type: Gene Ontology causal activity model

Annotated activities:
- OTU2 has no recorded molecular function [no data found: GO_REF:0000015]
- OTU2 has no recorded biological process [no data found: GO_REF:0000015]
Other statements:
- OTU2 (located in cytoplasm) [high throughput direct assay: PMID 14562095]